SLX4IP as a replication stress response factor genome-wide and at ALT telomeres
SLX4IP limits replication stress globally and at ALT telomeres. Jessica Spindler, et al. EMBO J. 2026 Jun;45(12). PMC13269807, F7

Model of SLX4IP function at replication forks genome-wide and at ALT telomeres. Left: SLX4IP localizes broadly across the genome, where it maintains replication fork speed and limits the BLM-dependent accumulation of post-replicative ssDNA gaps that drive local ADP-ribosylation (ADPr) and checkpoint activation. SLX4IP restrains aberrant BLM-mediated processing of replication intermediates that would otherwise generate pathological fork structures and slow down replication progression. The molecular basis by which SLX4IP restrains BLM to prevent pathological fork remodeling and recombination remains unknown. Right: ALT telomeres, which are subject to chronic replication stress, are particularly vulnerable to hyperactive BLM activity. Here, acting in a pathway parallel to FANCM, SLX4IP limits BLM-driven replication stress to maintain levels compatible with productive recombination-coupled DNA synthesis. One potential mode of regulation at ALT telomeres is to constrain the BLM-dependent unwinding of unligated Okazaki fragments, thereby preventing the formation of toxic ssDNA gaps and 5′ flap intermediates. Loss of SLX4IP alone elevates telomeric replication stress but can still be tolerated in the presence of FANCM. However, combined loss of SLX4IP and FANCM shifts this balance toward excessive, non-productive replication stress, resulting in the BLM-dependent generation of ssDNA gaps, accumulation of toxic replication and recombination intermediates, and synthetic lethality

Candidate Homo sapiens genes, from OCR of the figure and alias matching: SLX4IP, BLM, FANCM
